globoside Gb4Cer (cpd41603) in ModelSEED biochemistry

formula C30H50N2O23R2, charge 0; SMILES *C(=O)N[C@@H](CO[C@@H]1O[C@H](CO)[C@@H](O[C@@H]2O[C@H](CO)[C@H](O[C@H]3O[C@H](CO)[C@H](O)[C@H](O[C@@H]4O[C@H](CO)[C@H](O)[C@H](O)[C@H]4NC(C)=O)[C@H]3O)[C@H](O)[C@H]2O)[C@H](O)[C@H]1O)[C@@H](*)O

ChEBI 88167

Formed in:
- H2O + globoside IV3GalNAc-Gb4Cer <=> N-Acetyl-D-chondrosamine + globoside Gb4Cer (rxn52618)
- UDP-GalNAc + globoside Gb3Cer <=> UDP + H+ + globoside Gb4Cer (rxn54124)
Consumed in:
- H2O + globoside Gb4Cer <=> N-Acetyl-beta-D-galactosamine + globoside Gb3Cer (rxn52542)
- UDP-D-galactopyranose + globoside Gb4Cer <=> UDP + H+ + globoside NOR1 (rxn54042)
- UDP-GalNAc + globoside Gb4Cer <=> UDP + H+ + globoside IV3GalNAc-Gb4Cer (rxn54122)